Ortholog: diguanylate cyclase
KEGG ortholog K21084
Symbol: yegE
EC: 2.7.7.65

Pathways:
* Biofilm formation - Escherichia coli (map02026)

Functional classification:
* Enzymes > 2. Transferases > 2.7  Transferring phosphorus-containing groups > 2.7.7  Nucleotidyltransferases > 2.7.7.65  diguanylate cyclase

Genes in model organisms:
* Escherichia coli K-12 MG1655: dgcE
* Pseudomonas aeruginosa PAO1: PA1181

Cross-references:
* COG: COG2199 COG2200 COG2202 COG3447
* GO: 0052621

References:
* Pesavento C et al. Inverse regulatory coordination of motility and curli-mediated adhesion in Escherichia coli. Genes Dev 22:2434-46 (2008) PMID:18765794
